# lytT regulon

Organism: Bacillus subtilis subsp. subtilis str. 168
Source: Abasy Atlas

Activated targets (2):
- lrgB (BSU28900), hypothetical protein: weak evidence
- lrgA (BSU28910), pyruvate uptake system subunit A: weak evidence

Regulator gene: BSU28920, two-component response regulator [LytS]
